Complex: CIN85 homotetramer
Species: Homo sapiens
Database: CORUM
Description: CIN85 interacted with itself via its coiledcoilregion, regardless of EGF stimulation.
Functions: cell-cell signaling
Cell line: HeLa cells
Purification: protein cross-linking with a bifunctional reagent
Reference: PMID 11071869

Subunits (1):
- SH3KBP1 (SH3 domain containing kinase binding protein 1): SH3 domain-containing kinase-binding protein 1; 4 copies
